Organism: Homo sapiens

Receptors in cell-cell communication lists:
- CDH5 (Cadherin-5): listed by Cellinker (via LIANA), NicheNet v2
- ITGAV (Integrin alpha-V): listed by Cellinker (via LIANA), NicheNet v2
- ACVR2A (Activin receptor type-2A): listed by NicheNet v2
- ACVR2A+ACVRL1: listed by OmniPath ligrecextra; stimulation
- ACVRL1 (Activin receptor type-1-like): listed by NicheNet v2
- ACVRL1+BMPR2: listed by OmniPath ligrecextra; stimulation
- BMPR2 (Bone morphogenetic protein receptor type-2): listed by NicheNet v2

Ligand: ENG
Protein name: Endoglin